Lipid oxidation in pathophysiology of atherosclerosis: Current understanding and therapeutic strategies
Lipid oxidation in pathophysiology of atherosclerosis: Current understanding and therapeutic strategies. Rahagir Salekeen, et al. Int J Cardiol Cardiovasc Risk Prev. 2022 Sep;14:200143. PMC9434419, F4

Role of Iron Metabolism, Ferroptosis and Metal Ion Oxidants in Atheroma Development. Routine recycling of erythrocytes and hemolytic stress induced by ROS and extracellular signaling leads to release of free iron ions into circulation, which are either taken up by PMBCs, or act as non-enzymatic oxidants of LDL-C/PUFAs. Macrophagic iron is also essential in catalytic activation of the iron-dependent peroxidation enzymes, LOXs, PTGSs, and thromboxane A synthase (TXAS), and subsequent downstream enzymes including platelet activation by protease activated receptor 1 (PAR-1), resulting in pro-atherogenic pathway activation and atheroma progression. Figure generated using BioRender.

Text mining of the figure suggests these Homo sapiens genes: NFKB1, TNF, MARK2, F2R, NR1I2, SLC52A2, PWAR1, TBXAS1, PUM3
